A glycan

[Properties]
Mass: 1347.2 (Cer)
Composition: (Gal)3 (Glc)1 (GlcNAc)2 (LFuc)2 (Cer)1

Name of this glycan: (Gal)3 (Glc)1 (GlcNAc)2 (LFuc)2 (Cer)1
KEGG glycan G04979

[Cross-references]
CCSD
GlyTouCan: G28477UY
JCGGDB: JCGG-STR000200
